A human gene variant entry

Variations
mutations; OmimVar: 141180

Networks
Cadherin signaling (nt06549)

Diseases
Disorders of adaptive immunity (H02526)

The variant described above: NCKAP1L mutation
KEGG variant 3071v1, Homo sapiens
Type: Loss of function
Gene: NCKAP1L  nck-associated protein 1-like isoform 1

References
Cook SA et al. HEM1 deficiency disrupts mTORC2 and F-actin control in inherited immunodysregulatory disease. Science 369:202-207 (2020) doi:10.1126/science.aay5663
